Candidate Mus musculus genes, from OCR of the figure and alias matching: Mtor, ras, ap, Apk

Caption: Action of Methylseleninic acid and Selenocysteine on oncogenic pathways. Inhibition of PI3K and RAS proteins by MCS halts the activation of transcription factors (S6KT and 4EBP) and MAPK pathway which is essential for the activation of cell cycle regulatory genes. Whereas, MSA down-regulates the PII and I.4 promoters of the aromatase gene leading to the formation of inadequate levels of estrogen. The action of MCS and MSA on their respective targets helps in the prevention of cancer cell growth, proliferation, differentiation, migration, and induces apoptosis. Abbreviations: 4EBP, Eukaryotic Translation initiation factor 4E binding protein; CYP19A2, Cytochrome P450 Aromatase; ER, Estrogen receptor protein; ERE, Estrogen responsive element; IRS-1, Insulin receptor substrate; JAK, Janus kinase; MAPK, Mitogen-activated protein kinase; MCS, Methylselenocysteine; MEK, Mitogen-activated protein kinase; mTOR, Mammalian target of rapamycin; MSA, Methylseleninic acid; PI3K: Phosphoinositide 3-kinase; RAF, Rapidly Accelerated Fibrosarcoma; RAS, Rat sarcoma; ROS, Reactive oxygen species; S6KT, Ribosomal protein S6 kinase beta-1; Stat, signal transducer and activator of transcription.
Paper: Chemopreventive and Anticancer Property of Selenoproteins in Obese Breast Cancer. Supriya Bevinakoppamath, et al. Front Pharmacol. 2021;12:618172. PMC8087246, F2
Pathway figure: Chemopreventive and Anticancer Property of Selenoproteins in Obese Breast Cancer
